Reaction: ADP-sugar + H2O = AMP + an alpha-D-aldose 1-phosphate
Not balanced or not checked.

The same reaction in each source database:
- MetaCyc: an ADP-sugar + H2O => AMP + an alpha-D-aldose 1-phosphate + 2 H+

Names: ADP-sugar diphosphatase
EC numbers: 3.6.1.21 (ADP-sugar diphosphatase)
Source identifiers: MetaCyc ADPSUGPPHOSPHAT-RXN
MetaNetX MNXR148239
